Reaction: 3R 3 Hydroxyoctadecanoyl acyl carrier protein (MNXM1091814) + NADP(+) (MNXM5) = 3 Oxooctadecanoyl acp (MNXM1091931) + NADPH (MNXM738702)
Not balanced or not checked.
Compounds:
- 3R 3 Hydroxyoctadecanoyl acyl carrier protein (MNXM1091814; biggM:3hocdacp)
- NADP(+) (MNXM5; chebi:58349), C21H25N7O17P3, charge -3, SMILES NC(=O)C1=CC=C[N+]([C@@H]2O[C@H](COP(=O)([O-])OP(=O)([O-])OC[C@H]3O[C@@H](N4C=NC5=C4N=CN=C5N)[C@H](OP(=O)([O-])[O-])[C@@H]3O)[C@@H](O)[C@H]2O)=C1
- 3 Oxooctadecanoyl acp (MNXM1091931; biggM:3oxocdacp)
- NADPH (MNXM738702; chebi:57783), C21H26N7O17P3, charge -4, SMILES NC(=O)C1=CN([C@@H]2O[C@H](COP(=O)([O-])OP(=O)([O-])OC[C@H]3O[C@@H](N4C=NC5=C4N=CN=C5N)[C@H](OP(=O)([O-])[O-])[C@@H]3O)[C@@H](O)[C@H]2O)C=CC1

The same reaction in each source database:
- BiGG: Nicotinamide adenine dinucleotide phosphate + 3R  3 Hydroxyoctadecanoyl acyl carrier protein = H+ + Nicotinamide adenine dinucleotide phosphate - reduced + 3 Oxooctadecanoyl acp

Names: 3R 3 Hydroxyoctadecanoyl acyl carrier proteinNADP oxidoreductase; (3R)-3-Hydroxyoctadecanoyl-[acyl-carrier-protein]:NADP+ oxidoreductase

Source identifiers: BiGG HODR8, BiGG HODR8m
MetaNetX MNXR158912
